Pathway figure: Histamine H3-Receptor Signaling in Cardiac Sympathetic Nerves: Identification of a Novel MAPK-PLA2-COX-PGE2-EP3R Pathway
Paper: Histamine H3-Receptor Signaling in Cardiac Sympathetic Nerves: Identification of a Novel MAPK-PLA2-COX-PGE2-EP3R Pathway. Roberto Levi, et al. Biochem Pharmacol. ;73(8):1146-1156. PMC1893009, F9

Caption: Stimulation of H3R on sympathetic nerve endings results in the Gβγi-mediated intraneuronal activation of the MAPK cascade. MAPK activation phosphorylates cPLA2 which is then translocated to the cellular membrane, with the consequent formation of arachidonic acid (AA) from membrane phospholipids (PL), and the subsequent production of PGE2 via cyclooxygenase (COX). PGE2 activates EP3R on the neuronal membrane, and the Gβγi subunit of EP3R inhibits Ca2+ entry, thus attenuating NE exocytosis. The Gβγi subunit of H3R may also directly inhibit Ca2+ entry without MAPK intervention.
